RHEA:85303: a 3-acyl-sn-glycero-1-phospho-(3'-acyl-1'-sn-glycerol) + H2O = a 3-acyl-sn-glycero-1-phospho-(1'-sn-glycerol) + a fatty acid + H(+)

Participants:
- a 3-acyl-sn-glycero-1-phospho-(3'-acyl-1'-sn-glycerol) [2,2'-lysobisphosphatidate]: CHEBI:77717; formula C8H12O10PR2, charge -1; SMILES [1*]C(=O)OC[C@H](O)COP(=O)([O-])OC[C@@H](O)COC([2*])=O
- H2O [water]: CHEBI:15377; formula H2O, charge 0; SMILES O
- a 3-acyl-sn-glycero-1-phospho-(1'-sn-glycerol) [a 3-acyl-sn-glycero-1-phospho-(1'-sn-glycerol)(1−)]: CHEBI:197425; formula C7H13O9PR, charge -1; SMILES *C(=O)OC[C@H](O)COP(=O)([O-])OC[C@@H](O)CO
- a fatty acid [fatty acid anion]: CHEBI:28868; formula CO2R, charge -1; SMILES *C(=O)[O-]
- H(+) [hydron]: CHEBI:15378; formula H, charge 1; SMILES [H+]
Reaction SMILES (left to right): [1*]C(=O)OC[C@H](O)COP(=O)([O-])OC[C@@H](O)COC([2*])=O.[H]O[H]>>*C(=O)OC[C@H](O)COP(=O)([O-])OC[C@@H](O)CO.*C(=O)[O-].[H+]
Status: approved, chemically balanced.
General form of 1 reaction(s):
- 3-(9Z-octadecenoyl)-sn-glycero-1-phospho-(3'-(9Z-octadecenoyl)-1'-sn-glycerol) + H2O = 3-(9Z-octadecenoyl)-sn-glycero-1-phospho-(1'-sn-glycerol) + (9Z)-octadecenoate + H(+) (RHEA:55712)

Enzymes curated in Swiss-Prot (6 proteins, 5 organisms):
- Homo sapiens (Human): ABHD6, Monoacylglycerol lipase ABHD6 (Q9BV23; physiological direction left-to-right; experimental; PMID:26491015)
- Mus musculus (Mouse): Abhd6, Monoacylglycerol lipase ABHD6 (Q8R2Y0; physiological direction left-to-right; experimental; PMID:26491015)
- Bos taurus (Bovine): ABHD6, Monoacylglycerol lipase ABHD6 (Q1LZ86; physiological direction left-to-right; by similarity)
- Rattus norvegicus (Rat): Abhd6, Monoacylglycerol lipase ABHD6 (Q5XI64; physiological direction left-to-right; by similarity)
- Xenopus laevis (African clawed frog): abhd6-a, Monoacylglycerol lipase abhd6-A (Q6GLL2; physiological direction left-to-right; by similarity); abhd6-b, Monoacylglycerol lipase abhd6-B (Q7SY73; physiological direction left-to-right; by similarity)
